RHEA:59332: 1'-hydroxy-gamma-carotene + A = 1'-hydroxytorulene + AH2

Left side:
- 1'-hydroxy-gamma-carotene [1'-hydroxy-γ-carotene]: CHEBI:80133; formula C40H58O, charge 0; SMILES CC1=C(/C=C/C(C)=C/C=C/C(C)=C/C=C/C=C(C)/C=C/C=C(C)/C=C/C=C(\C)CCCC(C)(C)O)C(C)(C)CCC1
- A [hydrogen acceptor]: CHEBI:13193; formula R, charge 0; SMILES *
Right side:
- 1'-hydroxytorulene: CHEBI:80134; formula C40H56O, charge 0; SMILES CC1=C(/C=C/C(C)=C/C=C/C(C)=C/C=C/C=C(C)/C=C/C=C(C)/C=C/C=C(C)/C=C/CC(C)(C)O)C(C)(C)CCC1
- AH2 [hydrogen donor]: CHEBI:17499; formula H2R, charge 0; SMILES [H]*[H]
Reaction SMILES (left to right): CC1=C(/C=C/C(C)=C/C=C/C(C)=C/C=C/C=C(C)/C=C/C=C(C)/C=C/C=C(\C)CCCC(C)(C)O)C(C)(C)CCC1.*>>CC1=C(/C=C/C(C)=C/C=C/C(C)=C/C=C/C=C(C)/C=C/C=C(C)/C=C/C=C(C)/C=C/CC(C)(C)O)C(C)(C)CCC1.[H]*[H]
Status: approved, chemically balanced.
Cross-references: KEGG R07517

Enzymes curated in Swiss-Prot (2 proteins, 2 organisms):
- Flavobacterium sp. (strain P99-3): crtD, 1-hydroxycarotenoid 3,4-desaturase (Q7WT72; experimental; PMID:15251462)
- Nonlabens dokdonensis (strain DSM 17205 / KCTC 12402 / DSW-6) (Donghaeana dokdonensis): crtD, 1-hydroxycarotenoid 3,4-desaturase (L7WC64; by similarity)

Literature: PMID:15251462
